Relations of Homo sapiens OR5E1P in Comparative Toxicogenomics Database, through Pathway Commons

OR5E1P is affected by Lactic Acid [PMID 30851411]; benzo[a]pyrene [PMID 27901495]; permethrin [PMID 37047231]; valproic acid [PMID 26272509].